Possible Homo sapiens genes, matched automatically to the figure's text: ALAD, FECH, PPOX, UROS, CPOX, UROD

Caption: Schematic illustration of mammalian and Leishmania heme biosynthesis pathway. Enzymatic substrates and products are depicted in black/white boxes. Heme synthesis in the mammalian mitochondria starts in the mitochondrial matrix with the synthesis of 5-aminolevelunic acid (ALA) by 5-aminolevulinate synthase (ALAS). ALA is exported to the cytosol where it undergoes enzymatic modifications for generation of coproporphyrinogen III (COPRO III). COPRO III is transported back to mitochondrial matrix where the last three enzymatic reactions occur. Leishmania mitochondria contains only the last three enzymes of this pathway, reacquired by LGT by from γ-proteobacteria: coproporphyrinogen oxidase (CPOX), protoporphyrinogen oxidase (PPOX) and ferrochelatase (FECH). Abbreviations: PV, parasitophorous vacuole; Ama, amastigote; ALA, 5-aminolevelunic acid; ALAS, 5-aminolevulinate synthase; PGB, porphobilinogen; PGBD, porphobilinogen synthase; HMB, hydroxymethylbilane; UROS, uroporphyrinogen III synthase; URO, uroporphyrinogen III; UROD, uroporphyrinogen decarboxylase; COPRO III, coproporphyrinogen III; CPOX, coproporphyrinogen oxidase; PPGIX, protoporphyrinogen IX; PPOX, protoporphyrinogen oxidase; PPIX, protoporphyrin IX; FECH, ferrochelatase.
Paper: Iron and Heme Metabolism at the Leishmania-Host Interface. Maria Fernanda Laranjeira-Silva, et al. Trends Parasitol. ;36(3):279-289. PMC7161743, F2
Pathway figure: Leishmania heme auxotrophy
